# Cytochrome P450 family 4 subfamily A (UniProt Q4F8H2, BMDBP01557)

Organism: Bos taurus
Type: enzyme
General function: Secondary metabolites biosynthesis, transport and catabolism

## Associated metabolites
Heme